MNXR151609: Acyl-coenzyme A oxidase

Reaction: trans-2-C18-CoA (MNXM5957) + H2O (WATER) = 3-hydroxy-C18-CoA (MNXM6806)
Not balanced or not checked.
Compounds:
- trans-2-C18-CoA (MNXM5957; seedM:cpd16836)
- H2O (WATER; mnx:WATER), H2O, charge 0, SMILES [H]O[H]
- 3-hydroxy-C18-CoA (MNXM6806; seedM:cpd16771)

The same reaction in each source database:
- ModelSEED rxn12957 (Acyl-coenzyme A oxidase; FOX1_1): H2O + trans-2-C18-CoA = 3-hydroxy-C18-CoA
